Lecithin:cholesterol acyltransferase deficiency
KEGG disease H00158
Also called: Norum disease; Fish-eye disease
Category: Inherited metabolic disorder

Lecithin:cholesterol acyltransferase (LCAT) deficiency is an autosomal recessive disorder of HDL metabolism characterized by low HDL-cholesterol level in blood and accumulation of free cholesterol in tissue leading to a triad of corneal dystrophy, hemolytic anemia, and proteinuria.

Genes
* LCAT (lecithin-cholesterol acyltransferase)

Pathways
* Cholesterol metabolism (hsa04979)
* Glycerophospholipid metabolism (hsa00564)

Parent group
* Hypoalphalipoproteinemia

Classification
* Human diseases in ICD-11 classification > 05 Endocrine, nutritional or metabolic diseases > Metabolic disorders > Disorders of lipoprotein metabolism or certain specified lipidaemias > 5C81  Hypolipoproteinaemia

Cross-references
* ICD-11: 5C81.Y
* MeSH: D007863
* OMIM: 245900 136120

References
* Berglund L. Lipoprotein metabolism: a well-tried tool to characterize dyslipidemic mechanisms. Arterioscler Thromb Vasc Biol 26:1201-3 (2006) doi:10.1161/01.ATV.0000217281.06795.61
* Nishiwaki M et al. Human lecithin:cholesterol acyltransferase deficiency: in vivo kinetics of low-density lipoprotein and lipoprotein-X. Arterioscler Thromb Vasc Biol 26:1370-5 (2006) doi:10.1161/01.ATV.0000217910.90210.99
* Kuivenhoven JA et al. The molecular pathology of lecithin:cholesterol acyltransferase (LCAT) deficiency syndromes. J Lipid Res 38:191-205 (1997) PMID:9162740
